L-arginine biosynthesis in Acinetobacter baumannii (strain ACICU)

Class: Amino-acid biosynthesis

Sub-pathway: L-arginine from L-ornithine and carbamoyl phosphate
Step 3 of 3: Argininosuccinate lyase, gene argH (ACICU_00281), UniProt B2I1W9, EC 4.3.2.1
  2-(N(omega)-L-arginino)succinate = fumarate + L-arginine [RHEA:24020]
  Location: Cytoplasm
  Evidence for the pathway: by sequence model

Sub-pathway: N(2)-acetyl-L-ornithine from L-glutamate
Step 2 of 4: Acetylglutamate kinase, gene argB (ACICU_00839), UniProt B2HV30, EC 2.7.2.8
  N-acetyl-L-glutamate + ATP = N-acetyl-L-glutamyl 5-phosphate + ADP [RHEA:14629]
  Location: Cytoplasm
  Function: Catalyzes the ATP-dependent phosphorylation of N-acetyl-L-glutamate.
  Evidence for the pathway: by sequence model
Step 3 of 4: N-acetyl-gamma-glutamyl-phosphate reductase, gene argC (ACICU_02023), UniProt B2I2V4, EC 1.2.1.38
  N-acetyl-L-glutamate 5-semialdehyde + phosphate + NADP(+) = N-acetyl-L-glutamyl 5-phosphate + NADPH + H(+) [RHEA:21588]
  Location: Cytoplasm
  Evidence for the pathway: by sequence model
